A mathematical model

63. 076: MLCK_Ca2plus_CaM_pMLC [cytosol] => ppMLC [cytosol] + MLCK_Ca2plus_CaM [cytosol]
   rate = kcat * MLCK_Ca2plus_CaM_pMLC
   with kcat = 0.25
64. 077: MLCK-2Ca2plus_CaM [cytosol] + MLC [cytosol] <=> MLCK_2Ca2plus_CaM-MLC [cytosol]
   rate = kf * MLCK2Ca2plus_CaM * MLC - kb * MLCK_2Ca2plus_CaMMLC
   with kf = 0.5, kb = 0.006
65. 078: MLCK_2Ca2plus_CaM-MLC [cytosol] => MLCK-2Ca2plus_CaM [cytosol] + pMLC [cytosol]
   rate = kcat * MLCK_2Ca2plus_CaMMLC
   with kcat = 2
66. 079: MLCK-2Ca2plus_CaM [cytosol] + pMLC [cytosol] <=> MLCK_2Ca2plus_CaM_pMLC [cytosol]
   rate = kf * MLCK2Ca2plus_CaM * pMLC - kb * MLCK_2Ca2plus_CaM_pMLC
   with kf = 1, kb = 0.1
67. 080: MLCK_2Ca2plus_CaM_pMLC [cytosol] => MLCK-2Ca2plus_CaM [cytosol] + ppMLC [cytosol]
   rate = kcat * MLCK_2Ca2plus_CaM_pMLC
   with kcat = 1.6
68. 081: MLCK_3Ca2plus_CaM [cytosol] + MLC [cytosol] <=> MLCK_3Ca2plus_CaM_MLC [cytosol]
   rate = kf * MLCK_3Ca2plus_CaM * MLC - kb * MLCK_3Ca2plus_CaM_MLC
   with kf = 0.8, kb = 1e-05
69. 082: MLCK_3Ca2plus_CaM_MLC [cytosol] => pMLC [cytosol] + MLCK_3Ca2plus_CaM [cytosol]
   rate = kcat * MLCK_3Ca2plus_CaM_MLC
   with kcat = 0.3
70. 083: MLCK_3Ca2plus_CaM [cytosol] + pMLC [cytosol] <=> MLCK_3Ca2plus_CaM_pMLC [cytosol]
   rate = kf * MLCK_3Ca2plus_CaM * pMLC - kb * MLCK_3Ca2plus_CaM_pMLC
   with kf = 0.4, kb = 0.0001
71. 084: MLCK_3Ca2plus_CaM_pMLC [cytosol] => ppMLC [cytosol]
   rate = kcat * MLCK_3Ca2plus_CaM_pMLC
   with kcat = 1.2
72. 085: MLCK_4Ca2plus_CaM [cytosol] + MLC [cytosol] <=> MLCK_4Ca2plus_CaM_MLC [cytosol]
   rate = kf * MLCK_4Ca2plus_CaM * MLC - kb * MLCK_4Ca2plus_CaM_MLC
   with kf = 0.5, kb = 0.05
73. 086: MLCK_4Ca2plus_CaM_MLC [cytosol] => pMLC [cytosol] + MLCK_4Ca2plus_CaM [cytosol]
   rate = kcat * MLCK_4Ca2plus_CaM_MLC
   with kcat = 1.5
74. 087: pMLC [cytosol] + MLCK_4Ca2plus_CaM [cytosol] <=> MLCK_4Ca2plus_CaM_pMLC [cytosol]
   rate = kf * pMLC * MLCK_4Ca2plus_CaM - kb * MLCK_4Ca2plus_CaM_pMLC
   with kf = 1, kb = 0.02
75. 088: MLCK_4Ca2plus_CaM_pMLC [cytosol] => ppMLC [cytosol] + MLCK_4Ca2plus_CaM [cytosol]
   rate = kcat * MLCK_4Ca2plus_CaM_pMLC
   with kcat = 1.35
76. 089: MLCK [cytosol] + MLC [cytosol] <=> MLCK-MLC [cytosol]
   rate = kf * MLCK * MLC - kb * MLCKMLC
   with kf = 0.16, kb = 0.01
77. 090: MLCK-MLC [cytosol] => pMLC [cytosol] + MLCK [cytosol]
   rate = kcat * MLCKMLC
   with kcat = 0.6
78. 091: MLCK [cytosol] + pMLC [cytosol] <=> MLCK-pMLC [cytosol]
   rate = kf * MLCK * pMLC - kb * MLCKpMLC
   with kf = 0.55, kb = 1e-05
79. 092: MLCK-pMLC [cytosol] => ppMLC [cytosol] + MLCK [cytosol]
   rate = kcat * MLCKpMLC
   with kcat = 0.2
80. 093: MYPT1_PPase [cytosol] + ppMLC [cytosol] <=> MYPT1_PPase-ppMLC [cytosol]
   rate = kf * MYPT1_PPase * ppMLC - kb * MYPT1_PPaseppMLC
   with kf = 0.15, kb = 0.0001
81. 094: MYPT1_PPase-ppMLC [cytosol] => MYPT1_PPase [cytosol] + pMLC [cytosol]
   rate = kcat * MYPT1_PPaseppMLC
   with kcat = 0.2
82. 095: MYPT1_PPase [cytosol] + pMLC [cytosol] <=> MYPT1_PPase-pMLC [cytosol]
   rate = kf * MYPT1_PPase * pMLC - kb * MYPT1_PPasepMLC
   with kf = 4.5, kb = 0.001
83. 096: MYPT1_PPase-pMLC [cytosol] => MLC [cytosol] + MYPT1_PPase [cytosol]
   rate = kcat * MYPT1_PPasepMLC
   with kcat = 1.68
84. 097: pMYPT1_PPase [cytosol] + ppMLC [cytosol] <=> pMYPT1_PPase-ppMLC [cytosol]
   rate = kf * pMYPT1_PPase * ppMLC - kb * pMYPT1_PPaseppMLC
   with kf = 0.08, kb = 0.0001
85. 098: pMYPT1_PPase-ppMLC [cytosol] => pMLC [cytosol] + pMYPT1_PPase [cytosol]
   rate = kcat * pMYPT1_PPaseppMLC
   with kcat = 0.3
86. 099: pMYPT1_PPase [cytosol] + pMLC [cytosol] <=> pMYPT1_PPase-pMLC [cytosol]
   rate = kf * pMYPT1_PPase * pMLC - kb * pMYPT1_PPasepMLC
   with kf = 0.25, kb = 0.0001
87. 100: pMYPT1_PPase-pMLC [cytosol] => MLC [cytosol] + pMYPT1_PPase [cytosol]
   rate = kcat * pMYPT1_PPasepMLC
   with kcat = 0.7
88. 101: MYPT1_PPase [cytosol] + Rho-GTP-ROCK [cytosol] <=> Rho-GTP-ROCK-MYPT1_PPase [cytosol]
   rate = kf * MYPT1_PPase * RhoGTPROCK - kb * RhoGTPROCKMYPT1_PPase
   with kf = 1, kb = 0.005
89. 102: Rho-GTP-ROCK-MYPT1_PPase [cytosol] => pMYPT1_PPase [cytosol] + Rho-GTP-ROCK [cytosol]
   rate = kcat * RhoGTPROCKMYPT1_PPase
   with kcat = 2.5
90. 103: MYPT1_PPase [cytosol] + pROCK [cytosol] <=> pROCK-MYPT1_PPase [cytosol]
   rate = kf * MYPT1_PPase * pROCK - kb * pROCKMYPT1_PPase
   with kf = 1.43, kb = 0.0001
91. 104: pROCK-MYPT1_PPase [cytosol] => pMYPT1_PPase [cytosol] + pROCK [cytosol]
   rate = kcat * pROCKMYPT1_PPase
   with kcat = 0.72
92. 105: pMYPT1_PPase [cytosol] <=> MYPT1_PPase [cytosol]
   rate = kf * pMYPT1_PPase - kb * MYPT1_PPase
   with kf = 0.2, kb = 0
93. 008: RGS-Gq_alpha_GTP [cytosol] => RGS [cytosol] + Gq_alpha_GDP [cytosol]
   rate = kcat * RGSGq_alpha_GTP
   with kcat = 0.88
94. 038: Ca2plus_IP3_IP3R [cytosol] => IP3-IP3R [cytosol] + Ca2plus [cytosol]
   rate = kcat * Ca2plus_IP3_IP3R
   with kcat = 3
95. 037: Ca2plus_store [ER] + IP3-IP3R [cytosol] <=> Ca2plus_IP3_IP3R [cytosol]
   rate = kf * Ca2plus_store * IP3IP3R - kb * Ca2plus_IP3_IP3R
   with kf = 17, kb = 0.001
96. 039: Ca2plus_extleak [cytosol] + Ca2plus_1 [Default] <=> Ca2plus_ext1 [cytosol]
   rate = kf * Ca2plus_extleak * Ca2plus_1 - kb * Ca2plus_ext1
   with kf = 0.008, kb = 0.0001
97. 040: Ca2plus_ext1 [cytosol] => Ca2plus [cytosol] + Ca2plus_extleak [cytosol]
   rate = kcat * Ca2plus_ext1
   with kcat = 0.5
98. 041: Ca2plus_store [ER] + Ca2plus_intleak [cytosol] <=> Ca2plus_int1 [cytosol]
   rate = kf * Ca2plus_store * Ca2plus_intleak - kb * Ca2plus_int1
   with kf = 5, kb = 0.0001
99. 042: Ca2plus_int1 [cytosol] => Ca2plus_intleak [cytosol] + Ca2plus [cytosol]
   rate = kcat * Ca2plus_int1
   with kcat = 0.5
100. 010: G12_alpha_GTP [cytosol] <=> G12_alpha_GDP [cytosol]
   rate = kf * G12_alpha_GTP - kb * G12_alpha_GDP
   with kf = 0.00533, kb = 0
101. 001: thrombin [Default] + pro_thrombinR [cytosol] <=> thrombin_pro_thrombinR [cytosol]
   rate = kf * thrombin * pro_thrombinR - kb * thrombin_pro_thrombinR
   with kf = 3, kb = 0.01
102. 021: Rho-GTP [cytosol] + ROCK [cytosol] <=> Rho-GTP-ROCK [cytosol]
   rate = kf * RhoGTP * ROCK - kb * RhoGTPROCK
   with kf = 0.05, kb = 0.0005
103. 022: Rho-GTP-ROCK [cytosol] => pROCK [cytosol] + Rho-GTP [cytosol]
   rate = kcat * RhoGTPROCK
   with kcat = 0.085
104. 023: Rho-GDP [cytosol] + RhoGDI [cytosol] <=> Rho-GDP-RhoGDI [cytosol]
   rate = kf * RhoGDP * RhoGDI - kb * RhoGDPRhoGDI
   with kf = 5, kb = 0.05
105. 024: pROCK [cytosol] => degradation [cytosol]
   rate = kcat * pROCK
   with kcat = 0.0008
106. 106: VEGFR2 [cytosol] + VEGF [cytosol] <=> VEGF-VEGFR2 [cytosol]
   rate = kf * VEGFR2 * VEGF - kb * VEGFVEGFR2
   with kf = 8, kb = 0.0001
107. 107: VEGF-VEGFR2 [cytosol] + VEGF-VEGFR2 [cytosol] <=> VEGF-VEGFR2-2 [cytosol]
   rate = kf * VEGFVEGFR2 * VEGFVEGFR2 - kb * VEGFVEGFR22
   with kf = 0.6, kb = 0.001
108. 108: VEGF-VEGFR2-2 [cytosol] => VEGF-pVEGFR2-2 [cytosol]
   rate = kcat * VEGFVEGFR22
   with kcat = 2.01
109. 109: VEGF-pVEGFR2-2 [cytosol] + Shc [cytosol] <=> VEGF-pVEGFR2-2-Shc [cytosol]
   rate = kf * VEGFpVEGFR22 * Shc - kb * VEGFpVEGFR22Shc
   with kf = 0.3, kb = 0.006
110. 110: VEGF-pVEGFR2-2-Shc [cytosol] => VEGF-pVEGFR2-2-pShc [cytosol]
   rate = kcat * VEGFpVEGFR22Shc
   with kcat = 0.5838
111. 111: VEGF-pVEGFR2-2-pShc [cytosol] <=> pShc [cytosol] + VEGF-pVEGFR2-2 [cytosol]
   rate = kf * VEGFpVEGFR22pShc - kb * pShc * VEGFpVEGFR22
   with kf = 0.022, kb = 0.0001
112. 112: pShc [cytosol] + SHP [cytosol] <=> pShc-SHP [cytosol]
   rate = kf * pShc * SHP - kb * pShcSHP
   with kf = 0.05, kb = 0.0001
113. 113: pShc-SHP [cytosol] => Shc [cytosol] + SHP [cytosol]
   rate = kcat * pShcSHP
   with kcat = 0.28
114. 114: VEGF-pVEGFR2-2-pShc [cytosol] + Grb2 [cytosol] <=> VEGF-pVEGFR2-2-pShc-Grb2 [cytosol]
   rate = kf * VEGFpVEGFR22pShc * Grb2 - kb * VEGFpVEGFR22pShcGrb2
   with kf = 3, kb = 0.1
115. 115: VEGF-pVEGFR2-2-pShc-Grb2 [cytosol] + Sos [cytosol] <=> VEGF-pVEGFR2-2-pShc-Grb2-SOS [cytosol]
   rate = kf * VEGFpVEGFR22pShcGrb2 * Sos - kb * VEGFpVEGFR22pShcGrb2SOS
   with kf = 1, kb = 0.0214
116. 116: Grb2-Sos [cytosol] + VEGF-pVEGFR2-2-pShc [cytosol] <=> VEGF-pVEGFR2-2-pShc-Grb2-SOS [cytosol]
   rate = kf * Grb2Sos * VEGFpVEGFR22pShc - kb * VEGFpVEGFR22pShcGrb2SOS
   with kf = 1, kb = 0.045
117. 117: VEGF-pVEGFR2-2-pShc-Grb2-SOS [cytosol] + RasGDP [cytosol] <=> VEGF-pVEGFR2-2-pShc-Grb2-SOS-RasGDP [cytosol]
   rate = kf * VEGFpVEGFR22pShcGrb2SOS * RasGDP - kb * VEGFpVEGFR22pShcGrb2SOSRasGDP
   with kf = 9.2, kb = 0.0018
118. 118: VEGF-pVEGFR2-2-Grb2-SOS-RasGDP [cytosol] => VEGF-pVEGFR2-2-Grb2-SOS [cytosol] + RasGTP [cytosol]
   rate = kcat * VEGFpVEGFR22Grb2SOSRasGDP
   with kcat = 10.56
119. 122: VEGF-pVEGFR2-2 [cytosol] + Grb2 [cytosol] <=> VEGF-pVEGFR2-2-Grb2 [cytosol]
   rate = kf * VEGFpVEGFR22 * Grb2 - kb * VEGFpVEGFR22Grb2
   with kf = 1.67, kb = 0.02
120. 123: VEGF-pVEGFR2-2-Grb2 [cytosol] + Sos [cytosol] <=> VEGF-pVEGFR2-2-Grb2-SOS [cytosol]
   rate = kf * VEGFpVEGFR22Grb2 * Sos - kb * VEGFpVEGFR22Grb2SOS
   with kf = 6, kb = 0.03
121. 124: Grb2-Sos [cytosol] + VEGF-pVEGFR2-2 [cytosol] <=> VEGF-pVEGFR2-2-Grb2-SOS [cytosol]
   rate = kf * Grb2Sos * VEGFpVEGFR22 - kb * VEGFpVEGFR22Grb2SOS
   with kf = 2.67, kb = 0.01
122. 125: VEGF-pVEGFR2-2-Grb2-SOS [cytosol] + RasGDP [cytosol] <=> VEGF-pVEGFR2-2-Grb2-SOS-RasGDP [cytosol]
   rate = kf * VEGFpVEGFR22Grb2SOS * RasGDP - kb * VEGFpVEGFR22Grb2SOSRasGDP
   with kf = 12.22, kb = 0.0016
123. 126: VEGF-pVEGFR2-2-Grb2-SOS-RasGDP [cytosol] => VEGF-pVEGFR2-2-Grb2-SOS [cytosol] + RasGTP [cytosol]
   rate = kcat * VEGFpVEGFR22Grb2SOSRasGDP
   with kcat = 6.8
124. 127: Grb2 [cytosol] + Sos [cytosol] <=> Grb2-Sos [cytosol]
   rate = kf * Grb2 * Sos - kb * Grb2Sos
   with kf = 0.1, kb = 0.0015
125. 128: RasGTP [cytosol] + Raf [cytosol] <=> RasGTP-Raf [cytosol]
   rate = kf * RasGTP * Raf - kb * RasGTPRaf
   with kf = 1.8, kb = 0.05
126. 129: RasGTP-Raf [cytosol] => pRaf [cytosol] + RasGTP [cytosol]
   rate = kcat * RasGTPRaf
   with kcat = 0.7624
127. 130: MEK [cytosol] + pRaf [cytosol] <=> pRaf-MEK [cytosol]
   rate = kf * MEK * pRaf - kb * pRafMEK
   with kf = 4, kb = 0.01833
128. 131: pRaf-MEK [cytosol] => pMEK [cytosol] + pRaf [cytosol]
   rate = kcat * pRafMEK
   with kcat = 0.65
129. 132: pRaf [cytosol] + pMEK [cytosol] <=> pRaf-pMEK [cytosol]
   rate = kf * pRaf * pMEK - kb * pRafpMEK
   with kf = 4, kb = 0.01833
130. 133: pRaf-pMEK [cytosol] => pRaf [cytosol] + ppMEK [cytosol]
   rate = kcat * pRafpMEK
   with kcat = 2.9
131. 134: ppMEK [cytosol] + ERK [cytosol] <=> ppMEK-ERK [cytosol]
   rate = kf * ppMEK * ERK - kb * ppMEKERK
   with kf = 0.86, kb = 0.0033
132. 135: ppMEK-ERK [cytosol] => ppMEK [cytosol] + pERK [cytosol]
   rate = kcat * ppMEKERK
   with kcat = 2.88
133. 136: ppMEK [cytosol] + pERK [cytosol] <=> ppMEK-pERK [cytosol]
   rate = kf * ppMEK * pERK - kb * ppMEKpERK
   with kf = 3.98, kb = 0.0033
134. 137: ppMEK-pERK [cytosol] => ppMEK [cytosol] + ppERK [cytosol]
   rate = kcat * ppMEKpERK
   with kcat = 5.7
135. 139: pRaf [cytosol] + Pase [cytosol] <=> pRaf-Pase [cytosol]
   rate = kf * pRaf * Pase - kb * pRafPase
   with kf = 6, kb = 0.2
136. 140: pRaf-Pase [cytosol] => Pase [cytosol] + Raf [cytosol]
   rate = kcat * pRafPase
   with kcat = 1
137. 141: ppMEK [cytosol] + PP2A [cytosol] <=> ppMEK-PP2A [cytosol]
   rate = kf * ppMEK * PP2A - kb * ppMEKPP2A
   with kf = 3, kb = 0.8
138. 142: ppMEK-PP2A [cytosol] => pMEK [cytosol] + PP2A [cytosol]
   rate = kcat * ppMEKPP2A
   with kcat = 0.1
139. 143: pMEK [cytosol] + PP2A [cytosol] <=> pMEK-PP2A [cytosol]
   rate = kf * pMEK * PP2A - kb * pMEKPP2A
   with kf = 3, kb = 0.8
140. 144: pMEK-PP2A [cytosol] => PP2A [cytosol] + MEK [cytosol]
   rate = kcat * pMEKPP2A
   with kcat = 0.1
141. 145: MKP3 [cytosol] + ppERK [cytosol] <=> ppERK-MKP3 [cytosol]
   rate = kf * MKP3 * ppERK - kb * ppERKMKP3
   with kf = 0.8, kb = 0.006
142. 146: ppERK-MKP3 [cytosol] => pERK [cytosol] + MKP3 [cytosol]
   rate = kcat * ppERKMKP3
   with kcat = 0.27
143. 147: pERK [cytosol] + MKP3 [cytosol] <=> pERK-MKP3 [cytosol]
   rate = kf * pERK * MKP3 - kb * pERKMKP3
   with kf = 4.25, kb = 0.0005
144. 148: pERK-MKP3 [cytosol] => MKP3 [cytosol] + ERK [cytosol]
   rate = kcat * pERKMKP3
   with kcat = 0.3
145. 154: ppERK [cytosol] + MLCK [cytosol] <=> ppERK-MLCK [cytosol]
   rate = kf * ppERK * MLCK - kb * ppERKMLCK
   with kf = 0.44, kb = 0.0006
146. 119: RasGTP [cytosol] <=> RasGDP [cytosol]
   rate = kf * RasGTP - kb * RasGDP
   with kf = 3, kb = 0.0001
147. 120: RasGTP [cytosol] + RasGAP [cytosol] <=> RasGTP-RasGAP [cytosol]
   rate = kf * RasGTP * RasGAP - kb * RasGTPRasGAP
   with kf = 2.88, kb = 0.0001
148. 121: RasGTP-RasGAP [cytosol] => RasGAP [cytosol] + RasGDP [cytosol]
   rate = kcat * RasGTPRasGAP
   with kcat = 0.8
149. 155: ppERK-MLCK [cytosol] => pMLCK [cytosol] + ppERK [cytosol]
   rate = kcat * ppERKMLCK
   with kcat = 0.943
150. 156: ppERK [cytosol] + pMLCK [cytosol] <=> ppERK-pMLCK [cytosol]
   rate = kf * ppERK * pMLCK - kb * ppERKpMLCK
   with kf = 0.05, kb = 1e-05
151. 157: ppERK-pMLCK [cytosol] => ppMLCK [cytosol] + ppERK [cytosol]
   rate = kcat * ppERKpMLCK
   with kcat = 0.003
152. 158: ppMLCK [cytosol] + MLC [cytosol] <=> ppMLCK-MLC [cytosol]
   rate = kf * ppMLCK * MLC - kb * ppMLCKMLC
   with kf = 0.08, kb = 1e-05
153. 159: ppMLCK-MLC [cytosol] => ppMLCK [cytosol] + pMLC [cytosol]
   rate = kcat * ppMLCKMLC
   with kcat = 0.97
154. 160: ppMLCK [cytosol] + pMLC [cytosol] <=> ppMLCK-pMLC [cytosol]
   rate = kf * ppMLCK * pMLC - kb * ppMLCKpMLC
   with kf = 2.96, kb = 0.0001
155. 161: ppMLCK-pMLC [cytosol] => ppMLCK [cytosol] + ppMLC [cytosol]
   rate = kcat * ppMLCKpMLC
   with kcat = 0.46
156. 167: PLC_gamma [cytosol] + Ca2plus [cytosol] <=> PLC_gamma-Ca2plus [cytosol]
   rate = kf * PLC_gamma * Ca2plus - kb * PLC_gammaCa2plus
   with kf = 0.8, kb = 0.001
157. 168: PIP2 [cytosol] + PLC_gamma-Ca2plus [cytosol] <=> PLC_gamma-Ca2plus_PIP2 [cytosol]
   rate = kf * PIP2 * PLC_gammaCa2plus - kb * PLC_gammaCa2plus_PIP2
   with kf = 0.78, kb = 0.0001
158. 170: PLC_gamma-Ca2plus [cytosol] + VEGF-pVEGFR2-2 [cytosol] <=> VEGF-pVEGFR2-2-PLC_gamma-Ca2plus [cytosol]
   rate = kf * PLC_gammaCa2plus * VEGFpVEGFR22 - kb * VEGFpVEGFR22PLC_gammaCa2plus
   with kf = 1.5, kb = 0.01
159. 172: PIP2 [cytosol] + VEGF-pVEGFR2-2-PLC_gamma-Ca2plus [cytosol] <=> VEGF-pVEGFR2-2-PLC_gamma-Ca2plus_PIP2 [cytosol]
   rate = kf * PIP2 * VEGFpVEGFR22PLC_gammaCa2plus - kb * VEGFpVEGFR22PLC_gammaCa2plus_PIP2
   with kf = 0.78, kb = 0.0004
160. 169: PLC_gamma-Ca2plus_PIP2 [cytosol] => IP3 [cytosol] + DAG [cytosol] + PLC_gamma-Ca2plus [cytosol]
   rate = kcat * PLC_gammaCa2plus_PIP2
   with kcat = 0.8
161. 173: VEGF-pVEGFR2-2-PLC_gamma-Ca2plus_PIP2 [cytosol] => VEGF-pVEGFR2-2-PLC_gamma-Ca2plus [cytosol] + IP3 [cytosol] + DAG [cytosol]
   rate = kcat * VEGFpVEGFR22PLC_gammaCa2plus_PIP2
   with kcat = 0.5
162. 174: PLC_gamma [cytosol] + VEGF-pVEGFR2-2 [cytosol] <=> VEGF-pVEGFR2-2-PLC_gamma [cytosol]
   rate = kf * PLC_gamma * VEGFpVEGFR22 - kb * VEGFpVEGFR22PLC_gamma
   with kf = 1.52, kb = 0.1
163. 171: Ca2plus [cytosol] + VEGF-pVEGFR2-2-PLC_gamma [cytosol] <=> VEGF-pVEGFR2-2-PLC_gamma-Ca2plus [cytosol]
   rate = kf * Ca2plus * VEGFpVEGFR22PLC_gamma - kb * VEGFpVEGFR22PLC_gammaCa2plus
   with kf = 1.56, kb = 0.3
164. 175: PKC-Ca2plus [cytosol] + eNOS [cytosol] <=> PKC-Ca2plus_eNOS [cytosol]
   rate = kf * PKCCa2plus * eNOS - kb * PKCCa2plus_eNOS
   with kf = 55, kb = 0.0001
165. 176: PKC-Ca2plus_eNOS [cytosol] => eNOS-active [cytosol] + PKC-Ca2plus [cytosol]
   rate = kcat * PKCCa2plus_eNOS
   with kcat = 0.25
166. 179: NO [cytosol] + GC [cytosol] <=> NO-GC [cytosol]
   rate = kf * NO * GC - kb * NOGC
   with kf = 10, kb = 0.1
167. 180: NO-GC [cytosol] + GTP [cytosol] <=> NO-GC-GTP [cytosol]
   rate = kf * NOGC * GTP - kb * NOGCGTP
   with kf = 2.11, kb = 0.05
168. 181: NO-GC-GTP [cytosol] => NO-GC [cytosol] + cGMP [cytosol]
   rate = kcat * NOGCGTP
   with kcat = 0.8
169. 182: cGMP [cytosol] + PKG [cytosol] <=> cGMP-PKG [cytosol]
   rate = kf * cGMP * PKG - kb * cGMPPKG
   with kf = 0.68, kb = 0.001
170. 183: cGMP-PKG [cytosol] => PKG-active [cytosol] + cGMP [cytosol]
   rate = kcat * cGMPPKG
   with kcat = 0.06
171. 184: PKG-active [cytosol] + Raf [cytosol] <=> PKG-Raf [cytosol]
   rate = kf * PKGactive * Raf - kb * PKGRaf
   with kf = 0.22, kb = 0.001
172. 185: PKG-Raf [cytosol] => PKG-active [cytosol] + pRaf [cytosol]
   rate = kcat * PKGRaf
   with kcat = 0.021
173. 177: eNOS-active [cytosol] + L-Arg [cytosol] <=> eNOS-active-L-Arg [cytosol]
   rate = kf * eNOSactive * LArg - kb * eNOSactiveLArg
   with kf = 20, kb = 0.01
174. 178: eNOS-active-L-Arg [cytosol] => L-Cit [cytosol] + eNOS-active [cytosol] + NO [cytosol]
   rate = kcat * eNOSactiveLArg
   with kcat = 1.2
175. 186: NO [cytosol] => NO1 [cytosol]
   rate = kcat * NO
   with kcat = 0.15
176. 187: NO [cytosol] => NO2 [cytosol]
   rate = kcat * NO
   with kcat = 0.25
177. 188: NO [cytosol] => NO3 [cytosol]
   rate = kcat * NO
   with kcat = 0.25
178. 189: PKG-active [cytosol] => degradation [cytosol]
   rate = kcat * PKGactive
   with kcat = 0.001
179. 138: ppERK [cytosol] => degradation [cytosol]
   rate = kcat * ppERK
   with kcat = 0.0025
180. 162: MLC [cytosol] + ppERK-pMLCK [cytosol] <=> ppERK-pMLCK-MLC [cytosol]
   rate = kf * MLC * ppERKpMLCK - kb * ppERKpMLCKMLC
   with kf = 0.008, kb = 1e-05
181. 163: ppERK-pMLCK-MLC [cytosol] => ppERK-pMLCK [cytosol] + pMLC [cytosol]
   rate = kcat * ppERKpMLCKMLC
   with kcat = 0.4
182. 164: ppERK-pMLCK [cytosol] + pMLC [cytosol] <=> ppERK-pMLCK-pMLC [cytosol]
   rate = kf * ppERKpMLCK * pMLC - kb * ppERKpMLCKpMLC
   with kf = 15.64, kb = 0.001
183. 165: ppERK-pMLCK-pMLC [cytosol] => ppMLC [cytosol] + ppERK-pMLCK [cytosol]
   rate = kcat * ppERKpMLCKpMLC
   with kcat = 4.8
184. 149: ppERK [cytosol] + VEGF-pVEGFR2-2-pShc-Grb2-SOS [cytosol] <=> ppERK-VEGF-pVEGFR2-2-pShc-Grb2-SOS [cytosol]
   rate = kf * ppERK * VEGFpVEGFR22pShcGrb2SOS - kb * ppERKVEGFpVEGFR22pShcGrb2SOS
   with kf = 20.898, kb = 1
185. 150: ppERK-VEGF-pVEGFR2-2-pShc-Grb2-SOS [cytosol] => ppERK [cytosol] + VEGF-pVEGFR2-2 [cytosol] + pShc [cytosol] + pSOS [cytosol]
   rate = kcat * ppERKVEGFpVEGFR22pShcGrb2SOS
   with kcat = 0.0426
186. 151: ppERK [cytosol] + VEGF-pVEGFR2-2-Grb2-SOS [cytosol] <=> ppERK-VEGF-pVEGFR2-2-Grb2-SOS [cytosol]
   rate = kf * ppERK * VEGFpVEGFR22Grb2SOS - kb * ppERKVEGFpVEGFR22Grb2SOS
   with kf = 20.898, kb = 1
187. 152: ppERK-VEGF-pVEGFR2-2-Grb2-SOS [cytosol] => ppERK [cytosol] + VEGF-pVEGFR2-2 [cytosol] + Grb2 [cytosol] + pSOS [cytosol]
   rate = kcat * ppERKVEGFpVEGFR22Grb2SOS
   with kcat = 0.0426
188. 153: pSOS [cytosol] => Sos [cytosol]
   rate = kcat * pSOS
   with kcat = 0.02
189. 166: ppMLCK [cytosol] => degradation [cytosol]
   rate = kcat * ppMLCK
   with kcat = 0.0008
190. 190: Hisatamine [Default] + H1R [cytosol] <=> Histamine-H1R [cytosol]
   rate = kf * Hisatamine * H1R - kb * HistamineH1R
   with kf = 3, kb = 0.01
191. 191: Histamine-H1R [cytosol] => H1R-active [cytosol] + Hisatamine [Default]
   rate = kcat * HistamineH1R
   with kcat = 0.8
192. 194: H1R-active [cytosol] + Gq_alpha_beta_gamma_2_GDP [cytosol] <=> G_sub_q_endsub_alpha_beta_gamma_2_GDP-H1R-active [cytosol]
   rate = kf * H1Ractive * Gq_alpha_beta_gamma_2_GDP - kb * G_sub_q_endsub_alpha_beta_gamma_2_GDPH1Ractive
   with kf = 0.68, kb = 0.0006
193. 195: GTP [cytosol] + G_sub_q_endsub_alpha_beta_gamma_2_GDP-H1R-active [cytosol] => GDP [cytosol] + Gq_alpha_GTP [cytosol] + G_beta_gamma_2 [cytosol]
   rate = kcat * GTP * G_sub_q_endsub_alpha_beta_gamma_2_GDPH1Ractive
   with kcat = 0.08
194. 192: H1R [cytosol] => degradation [cytosol]
   rate = kcat * H1R
   with kcat = 0.0022
195. 193: H1R-active [cytosol] => degradation [cytosol]
   rate = kcat * H1Ractive
   with kcat = 0.0133
196. 196: ROCK [cytosol] + PKG-active [cytosol] <=> PKG-ROCK [cytosol]
   rate = kf * ROCK * PKGactive - kb * PKGROCK
   with kf = 0.35, kb = 0.0001
197. 197: PKG-ROCK [cytosol] => PKG [cytosol] + pROCK [cytosol]
   rate = kcat * PKGROCK
   with kcat = 1.85

This is Wei2011_MLCactivationPathway_EndothelialPermeability (BioModels MODEL1102210000).

Publication: PMID 21756365

This model is from the article:
An Integrated Mathematical Model of Thrombin-, Histamine-and VEGF-Mediated Signalling in Endothelial Permeability.
Wei X, Han B, Zhang J, Liu X, Tan C, Jiang Y, Low B, Tidor B, Chen Y. BMC Syst Biol. 2011 Jul 15;5:112. 21756365 ,
Abstract:
Endothelial permeability is involved in injury, inflammation, diabetes and cancer. It is partly regulated by the thrombin-, histamine-, and VEGF-mediated myosin-light-chain (MLC) activation pathways. While these pathways have been investigated, questions such as temporal effects and the dynamics of multi-mediator regulation remain to be fully studied. Mathematical modeling of these pathways facilitates such studies. Based on the published ordinary differential equation models of the pathway components, we developed an integrated model of thrombin-, histamine-, and VEGF-mediated MLC activation pathways. RESULTS:
Our model was validated against experimental data for calcium release and thrombin-, histamine-, and VEGF-mediated MLC activation. The simulated effects of PAR-1, Rho GTPase, ROCK, VEGF and VEGFR2 over-expression on MLC activation, and the collective modulation by thrombin and histamine are consistent with experimental findings. Our model was used to predict enhanced MLC activation by CPI-17 over-expression and by synergistic action of thrombin and VEGF at low mediator levels. These may have impact in endothelial permeability and metastasis in cancer patients with blood coagulation. CONCLUSION:
Our model was validated against a number of experimental findings and the observed synergistic effects of low concentrations of thrombin and histamine in mediating the activation of MLC. It can be used to predict the effects of altered pathway components, collective actions of multiple mediators and the potential impact to various diseases. Similar to the published models of other pathways, our model can potentially be used to identify important disease genes through sensitivity analysis of signalling components. (part 2 of 2)